Proposed pathway for GBGamma-induced TE retraction
Two independent but synchronized Gβγ subunit–controlled pathways are essential for trailing-edge retraction during macrophage migration. Praneeth Siripurapu, et al. J Biol Chem. 2017 Oct 20;292(42):17482-17495. PMC5655523, F7

Proposed pathway for Gβγ-induced TE retraction. Activation of Gi-coupled GPCRs induces the heterotrimer dissociation, resulting in GαGTP and free Gβγ. Gβγ simultaneously induces activation of multiple effectors and, thus, several signaling pathways with distinct functionalities. In addition to its roles in the LE, free Gβγ controls TE retraction by deactivating MLCP through the activation of the RhoA pathway and activating MLCK through PLCβ-induced calcium mobilization. Both of these mechanisms result in an increase in phosphorylated MLC, promoting actomyosin contractility and subsequent retraction of the TE.
